Class: enzyme

Ligands:
IOX1 (inhibitor, inhibition; pIC50 7.0; human; PMID 24504543)

Target: lysine demethylase 3A
Family: Histone demethylases
Genes: human KDM3A; mouse Kdm3a; rat Kdm3a